Regulation of skeletal muscle fiber development enabled by mir196a-1 and mir196b Drer
Organism: Danio rerio
Type: Gene Ontology causal activity model

Activities:
1. activity of mir196a-1 [genetic interaction, mutant phenotype: PMID 36979489]
   is causally upstream of or within regulation of skeletal muscle fiber development [genetic interaction, mutant phenotype: PMID 36979489]

2. activity of mir196a-1 [genetic interaction, mutant phenotype: PMID 36979489]
   is causally upstream of or within regulation of bone development [genetic interaction, mutant phenotype: PMID 36979489]

3. activity of mir196b [genetic interaction, mutant phenotype: PMID 36979489]
   is causally upstream of or within regulation of skeletal muscle fiber development [genetic interaction, mutant phenotype: PMID 36979489]

4. activity of mir196b [genetic interaction, mutant phenotype: PMID 36979489]
   is causally upstream of or within regulation of bone development [genetic interaction, mutant phenotype: PMID 36979489]

Gene products: mir196a-1, mir196b